Pathway figure: Molecular mechanisms of pyroptosis
Paper: Targeting Programmed Cell Death in Depression: A Review of Traditional Chinese Medicine Interventions Based on Preclinical Evidence. Huanhuan Jia, et al. Neuropsychiatr Dis Treat. 2026;22(NA). PMC12998926, F3
Possible Homo sapiens genes, matched automatically to the figure's text: NECTIN1, NR1I2, ATP6AP2, IL1A, IL1B, IL18, IRF6, GSDMD, NLRP3

Caption: Molecular mechanisms of pyroptosis. In the canonical pyroptotic pathway, intracellular PRRs recognize PAMPs or DAMPs to activate inflammasomes, which in turn induce the activation of Caspase-1. Activated Caspase-1 cleaves GSDMD to generate GSDMD-N and promotes the maturation of IL-1β and IL-18, thereby triggering pyroptosis. The noncanonical pyroptotic pathway is activated mainly by LPS. LPS binds to and activates Caspase-4/5/11; activated Caspase-4/5/11 cleaves GSDMD to produce GSDMD-N, which elicits K+ efflux and leads to the formation of the NLRP3 inflammasome. Like the classical pyroptotic pathway, this process activates Caspase-1, promotes the maturation of IL-1β and IL-18, and ultimately induces pyroptosis. This diagram was created at https://www.biorender.com
